ncRNAs as novel therapeutic strategies in cancer metabolism
Insights into the Regulatory Role of Non-coding RNAs in Cancer Metabolism. Fredy O. Beltrán-Anaya, et al. Front Physiol. 2016;7:342. PMC4976125, F5

ncRNAs as novel therapeutic strategies in cancer metabolism. Targeting cancer metabolism represents a novel resource to develop anti-cancer therapies. Now a days, there are different techniques developed to specifically modulate metabolic pathways, some of them are dedicated to silencing (LNA) or re-expressing (miRNA mimic) ncRNA transcripts (Phan et al., ). These systems can be delivered by intratumoral, intraperitoneal, and intravenous injections, through systemic adenovirus-associated virus (AAV), or in complexes with neutral lipid emulsions (Drakaki et al., ). In addition to these technologies, cholesterol-modified miRNAs (chol-anti-miRs) exhibit improved pharmacokinetics and antitumor efficacy. Human (1) The development of hepatocellular carcinoma (HCC) in persons who are persistently infected with hepatitis C virus (HCV) is a growing problem. A phase II trial of the LNA anti-miR-122 is being carried out for treatment of HCV infection (Lindow and Kauppinen, ). Xenograft mouse models (2) chol-anti-miR-221 effectively suppresses liver tumor growth (Park et al., ). (3) Systemic administration of miR-124 suppresses liver cancer growth through suppression of the IL6/STAT3 inflammatory pathway (Hatziapostolou et al., ). (4) AAV delivery of miR-26a or miR-122 suppresses MYC-driven liver carcinogenesis without affecting normal hepatocytes (Kota et al., ; Hsu et al., ). (5) Neutral lipid emulsions (NLE) to deliver let-7 which targets RAS and MYC oncogenes, as well as miR-34, reduces tumor size in lung cancer (Trang et al., ). (6) miR-101 and miR-376b are miRNAs, which negatively regulate the autophagy pathway (Frankel et al., ; Korkmaz et al., ). Furthermore, overexpression of miR-101 suppressed tumor development and efficiently reduced tumor size in liver cancer (Su et al., ). (7) Over-expression of miR-101 can effectively reduce tamoxifen-induced autophagy and enhance the sensitivity of breast cancer cells to tamoxifen treatment (Frankel et al., ). (8) Recombinant lentivirus administration of miR-30a (inhibitor of autophagy by down-modulating BECN1), can enhance sensitivity to imatinib cytotoxicity in chronic myeloid leukemia, increasing tumor cell apoptosis (Yu et al., ). In vitro (cell line models). (9) Up-regulation of miR-125a in cervical cancer (CC) models sensitized to paclitaxel by down-regulating STAT3 (Fan et al., ). (10) Re-expression of miR-30a can sensitize tumor cells to cisplatin via mediating autophagy in HeLa, MCF-7 and HepG2 (Zou et al., ). (11) Over-expression of miR-101 sensitized human lung carcinoma cells to radiation treatment (Yan et al., ).

Text mining of the figure suggests these Homo sapiens genes: MIR125A, MIR30A, BRCA1, BRCA2, CXCR1, NLE1, MIR34A
